Pathway figure: Proposed working model for the role of the CUL4B/FUS/miR-143-3P/KRAS axis in HCC growth and oxaliplatin resistance
Paper: CUL4B promotes hepatocellular carcinoma progression and oxaliplatin resistance by facilitating FUS degradation. Jun-Dong Wei, et al. Cell Death Dis. 2026 Dec;17(1). PMC12848007, F7
Possible Homo sapiens genes, matched automatically to the figure's text: CUL4B, FUS, DDB1, DTL, RBX1, KRAS

Caption: Aberrantly activated CUL4B promotes FUS polyubiquitination and degradation, leading to downregulation of miR-143-3p and activation of the KRAS signaling pathway, thus promoting HCC progression and oxaliplatin resistance
